MAPK7: innate immunity interactions
Curated in InnateDB. Organism: Homo sapiens.

APP physically associates with MAPK7 (physical association). protein array, PMID 21832049